AHR (Homo sapiens): relations recorded in PhosphoSitePlus

AHR has its phosphorylation controlled by GSK3B [PMID 34198826]; PRKCA [PMID 15063792, 35405096].